Automatic matches of the figure's words to Mus musculus gene names (unchecked): Notch2, Notch1, Preb, Notch3, Notch4, T2

Caption: Notch expression and role in B cell differentiation. Expression of Notch receptors and ligands (red text) on bone marrow B cell progenitors and peripheral B cell subsets. Notch signaling is thought to be involved in self-renewal of hematopoietic stem cells (HSCs). The differentiation of early progenitor cells to pro-B cells is inhibited by ectopic Notch signaling, though evidence is still lacking that endogenous Notch signaling controls this step. Some evidence suggests that Notch2 activation may regulate commitment to the B-1 subset, but this pathway is still controversial since there are contradictory findings in different studies. In the periphery, Notch2 signaling is required for specification of marginal zone (MZ) B cells, while it inhibits formation of follicular (FO) B cells. Notch signaling also stimulates the differentiation of mature B cells into antibody-secreting cells (ASCs).
Paper: Notch Signaling in B Cell Immune Responses. Matthew Garis, et al. Front Immunol. 2020;11:609324. PMC7892449, F4
Pathway figure: Notch expression and role in B cell differentiation
